Ortholog: salicylate 5-hydroxylase small subunit
KEGG ortholog K18243
Symbol: nagH
EC: 1.14.13.172

[Reactions catalysed]
Salicylate + NADH + Oxygen + H+ <=> 2,5-Dihydroxybenzoate + NAD+ + H2O (R07709)
Salicylate + NADPH + Oxygen + H+ <=> 2,5-Dihydroxybenzoate + NADP+ + H2O (R07710)

[Pathways]
Naphthalene degradation (map00626)
Metabolic pathways (map01100)
Microbial metabolism in diverse environments (map01120)

[Modules]
Salicylate degradation, salicylate => gentisate (M00638)

[Functional classification]
Enzymes > 1. Oxidoreductases > 1.14  Acting on paired donors, with incorporation or reduction of molecular oxygen > 1.14.13  With NADH or NADPH as one donor, and incorporation of one atom of oxygen into the other donor > 1.14.13.172  salicylate 5-hydroxylase

[Cross-references]
R07709 R07710
COG: COG5517

[References]
Fuenmayor SL et al. A gene cluster encoding steps in conversion of naphthalene to gentisate in Pseudomonas sp. strain U2. J Bacteriol 180:2522-30 (1998) PMID:9573207
